RNF34
Organism: Homo sapiens
Identifier: Q969K3
Protein name: E3 ubiquitin-protein ligase RNF34

Regulation collected from pathway and interaction resources:
1. BIRC6+RPS27A complex activates RNF34 [SIGNOR; PMID 34199813]
2. BIRC6+UBA52 complex activates RNF34 [SIGNOR; PMID 34199813]
3. BIRC6+UBB complex activates RNF34 [SIGNOR; PMID 34199813]
4. BIRC6+UBC complex activates RNF34 [SIGNOR; PMID 34199813]
5. RPS27A+UBE2A complex activates RNF34 [SIGNOR; PMID 34199813]
6. RPS27A+UBE2B complex activates RNF34 [SIGNOR; PMID 34199813]
7. RPS27A+UBE2C complex activates RNF34 [SIGNOR; PMID 34199813]
8. RPS27A+UBE2D1 complex activates RNF34 [SIGNOR; PMID 34199813]
9. RPS27A+UBE2D2 complex activates RNF34 [SIGNOR; PMID 34199813]
10. RPS27A+UBE2D3 complex activates RNF34 [SIGNOR; PMID 34199813]
11. RPS27A+UBE2D4 complex activates RNF34 [SIGNOR; PMID 34199813]
12. RPS27A+UBE2E1 complex activates RNF34 [SIGNOR; PMID 34199813]
13. RPS27A+UBE2E2 complex activates RNF34 [SIGNOR; PMID 34199813]
14. RPS27A+UBE2E3 complex activates RNF34 [SIGNOR; PMID 34199813]
15. RPS27A+UBE2G1 complex activates RNF34 [SIGNOR; PMID 34199813]
16. RPS27A+UBE2G2 complex activates RNF34 [SIGNOR; PMID 34199813]
17. RPS27A+UBE2H complex activates RNF34 [SIGNOR; PMID 34199813]
18. RPS27A+UBE2I complex activates RNF34 [SIGNOR; PMID 34199813]
19. RPS27A+UBE2J1 complex activates RNF34 [SIGNOR; PMID 34199813]
20. RPS27A+UBE2J2 complex activates RNF34 [SIGNOR; PMID 34199813]
21. RPS27A+UBE2K complex activates RNF34 [SIGNOR; PMID 34199813]
22. RPS27A+UBE2L3 complex activates RNF34 [SIGNOR; PMID 34199813]
23. RPS27A+UBE2L5 complex activates RNF34 [SIGNOR; PMID 34199813]
24. RPS27A+UBE2L6 complex activates RNF34 [SIGNOR; PMID 34199813]
25. RPS27A+UBE2M complex activates RNF34 [SIGNOR; PMID 34199813]
26. RPS27A+UBE2N complex activates RNF34 [SIGNOR; PMID 34199813]
27. RPS27A+UBE2NL complex activates RNF34 [SIGNOR; PMID 34199813]
28. RPS27A+UBE2Q1 complex activates RNF34 [SIGNOR; PMID 34199813]
29. RPS27A+UBE2Q2 complex activates RNF34 [SIGNOR; PMID 34199813]
30. RPS27A+UBE2R2 complex activates RNF34 [SIGNOR; PMID 34199813]
31. RPS27A+UBE2S complex activates RNF34 [SIGNOR; PMID 34199813]
32. RPS27A+UBE2T complex activates RNF34 [SIGNOR; PMID 34199813]
33. RPS27A+UBE2U complex activates RNF34 [SIGNOR; PMID 34199813]
34. RPS27A+UBE2V1 complex activates RNF34 [SIGNOR; PMID 34199813]
35. RPS27A+UBE2V2 complex activates RNF34 [SIGNOR; PMID 34199813]
36. RPS27A+UBE2W complex activates RNF34 [SIGNOR; PMID 34199813]
37. RPS27A+UBE2Z complex activates RNF34 [SIGNOR; PMID 34199813]
38. UBA52+UBE2A complex activates RNF34 [SIGNOR; PMID 34199813]
39. UBA52+UBE2B complex activates RNF34 [SIGNOR; PMID 34199813]
40. UBA52+UBE2C complex activates RNF34 [SIGNOR; PMID 34199813]
41. UBA52+UBE2D1 complex activates RNF34 [SIGNOR; PMID 34199813]
42. UBA52+UBE2D2 complex activates RNF34 [SIGNOR; PMID 34199813]
43. UBA52+UBE2D3 complex activates RNF34 [SIGNOR; PMID 34199813]
44. UBA52+UBE2D4 complex activates RNF34 [SIGNOR; PMID 34199813]
45. UBA52+UBE2E1 complex activates RNF34 [SIGNOR; PMID 34199813]
46. UBA52+UBE2E2 complex activates RNF34 [SIGNOR; PMID 34199813]
47. UBA52+UBE2E3 complex activates RNF34 [SIGNOR; PMID 34199813]
48. UBA52+UBE2G1 complex activates RNF34 [SIGNOR; PMID 34199813]
49. UBA52+UBE2G2 complex activates RNF34 [SIGNOR; PMID 34199813]
50. UBA52+UBE2H complex activates RNF34 [SIGNOR; PMID 34199813]
51. UBA52+UBE2I complex activates RNF34 [SIGNOR; PMID 34199813]
52. UBA52+UBE2J1 complex activates RNF34 [SIGNOR; PMID 34199813]
53. UBA52+UBE2J2 complex activates RNF34 [SIGNOR; PMID 34199813]
54. UBA52+UBE2K complex activates RNF34 [SIGNOR; PMID 34199813]
55. UBA52+UBE2L3 complex activates RNF34 [SIGNOR; PMID 34199813]
56. UBA52+UBE2L5 complex activates RNF34 [SIGNOR; PMID 34199813]
57. UBA52+UBE2L6 complex activates RNF34 [SIGNOR; PMID 34199813]
58. UBA52+UBE2M complex activates RNF34 [SIGNOR; PMID 34199813]
59. UBA52+UBE2N complex activates RNF34 [SIGNOR; PMID 34199813]
60. UBA52+UBE2NL complex activates RNF34 [SIGNOR; PMID 34199813]
61. UBA52+UBE2Q1 complex activates RNF34 [SIGNOR; PMID 34199813]
62. UBA52+UBE2Q2 complex activates RNF34 [SIGNOR; PMID 34199813]
63. UBA52+UBE2R2 complex activates RNF34 [SIGNOR; PMID 34199813]
64. UBA52+UBE2S complex activates RNF34 [SIGNOR; PMID 34199813]
65. UBA52+UBE2T complex activates RNF34 [SIGNOR; PMID 34199813]
66. UBA52+UBE2U complex activates RNF34 [SIGNOR; PMID 34199813]
67. UBA52+UBE2V1 complex activates RNF34 [SIGNOR; PMID 34199813]
68. UBA52+UBE2V2 complex activates RNF34 [SIGNOR; PMID 34199813]
69. UBA52+UBE2W complex activates RNF34 [SIGNOR; PMID 34199813]
70. UBA52+UBE2Z complex activates RNF34 [SIGNOR; PMID 34199813]
71. UBB+UBE2A complex activates RNF34 [SIGNOR; PMID 34199813]
72. UBB+UBE2B complex activates RNF34 [SIGNOR; PMID 34199813]
73. UBB+UBE2C complex activates RNF34 [SIGNOR; PMID 34199813]
74. UBB+UBE2D1 complex activates RNF34 [SIGNOR; PMID 34199813]
75. UBB+UBE2D2 complex activates RNF34 [SIGNOR; PMID 34199813]
76. UBB+UBE2D3 complex activates RNF34 [SIGNOR; PMID 34199813]
77. UBB+UBE2D4 complex activates RNF34 [SIGNOR; PMID 34199813]
78. UBB+UBE2E1 complex activates RNF34 [SIGNOR; PMID 34199813]
79. UBB+UBE2E2 complex activates RNF34 [SIGNOR; PMID 34199813]
80. UBB+UBE2E3 complex activates RNF34 [SIGNOR; PMID 34199813]
81. UBB+UBE2G1 complex activates RNF34 [SIGNOR; PMID 34199813]
82. UBB+UBE2G2 complex activates RNF34 [SIGNOR; PMID 34199813]
83. UBB+UBE2H complex activates RNF34 [SIGNOR; PMID 34199813]
84. UBB+UBE2I complex activates RNF34 [SIGNOR; PMID 34199813]
85. UBB+UBE2J1 complex activates RNF34 [SIGNOR; PMID 34199813]
86. UBB+UBE2J2 complex activates RNF34 [SIGNOR; PMID 34199813]
87. UBB+UBE2K complex activates RNF34 [SIGNOR; PMID 34199813]
88. UBB+UBE2L3 complex activates RNF34 [SIGNOR; PMID 34199813]
89. UBB+UBE2L5 complex activates RNF34 [SIGNOR; PMID 34199813]
90. UBB+UBE2L6 complex activates RNF34 [SIGNOR; PMID 34199813]
91. UBB+UBE2M complex activates RNF34 [SIGNOR; PMID 34199813]
92. UBB+UBE2N complex activates RNF34 [SIGNOR; PMID 34199813]
93. UBB+UBE2NL complex activates RNF34 [SIGNOR; PMID 34199813]
94. UBB+UBE2Q1 complex activates RNF34 [SIGNOR; PMID 34199813]
95. UBB+UBE2Q2 complex activates RNF34 [SIGNOR; PMID 34199813]
96. UBB+UBE2R2 complex activates RNF34 [SIGNOR; PMID 34199813]
97. UBB+UBE2S complex activates RNF34 [SIGNOR; PMID 34199813]
98. UBB+UBE2T complex activates RNF34 [SIGNOR; PMID 34199813]
99. UBB+UBE2U complex activates RNF34 [SIGNOR; PMID 34199813]
100. UBB+UBE2V1 complex activates RNF34 [SIGNOR; PMID 34199813]
101. UBB+UBE2V2 complex activates RNF34 [SIGNOR; PMID 34199813]
102. UBB+UBE2W complex activates RNF34 [SIGNOR; PMID 34199813]
103. UBB+UBE2Z complex activates RNF34 [SIGNOR; PMID 34199813]
104. UBC+UBE2A complex activates RNF34 [SIGNOR; PMID 34199813]
105. UBC+UBE2B complex activates RNF34 [SIGNOR; PMID 34199813]
106. UBC+UBE2C complex activates RNF34 [SIGNOR; PMID 34199813]
107. UBC+UBE2D1 complex activates RNF34 [SIGNOR; PMID 34199813]
108. UBC+UBE2D2 complex activates RNF34 [SIGNOR; PMID 34199813]
109. UBC+UBE2D3 complex activates RNF34 [SIGNOR; PMID 34199813]
110. UBC+UBE2D4 complex activates RNF34 [SIGNOR; PMID 34199813]
111. UBC+UBE2E1 complex activates RNF34 [SIGNOR; PMID 34199813]
112. UBC+UBE2E2 complex activates RNF34 [SIGNOR; PMID 34199813]
113. UBC+UBE2E3 complex activates RNF34 [SIGNOR; PMID 34199813]
114. UBC+UBE2G1 complex activates RNF34 [SIGNOR; PMID 34199813]
115. UBC+UBE2G2 complex activates RNF34 [SIGNOR; PMID 34199813]
116. UBC+UBE2H complex activates RNF34 [SIGNOR; PMID 34199813]
117. UBC+UBE2I complex activates RNF34 [SIGNOR; PMID 34199813]
118. UBC+UBE2J1 complex activates RNF34 [SIGNOR; PMID 34199813]
119. UBC+UBE2J2 complex activates RNF34 [SIGNOR; PMID 34199813]
120. UBC+UBE2K complex activates RNF34 [SIGNOR; PMID 34199813]
121. UBC+UBE2L3 complex activates RNF34 [SIGNOR; PMID 34199813]
122. UBC+UBE2L5 complex activates RNF34 [SIGNOR; PMID 34199813]
123. UBC+UBE2L6 complex activates RNF34 [SIGNOR; PMID 34199813]
124. UBC+UBE2M complex activates RNF34 [SIGNOR; PMID 34199813]
125. UBC+UBE2N complex activates RNF34 [SIGNOR; PMID 34199813]
126. UBC+UBE2NL complex activates RNF34 [SIGNOR; PMID 34199813]
127. UBC+UBE2Q1 complex activates RNF34 [SIGNOR; PMID 34199813]
128. UBC+UBE2Q2 complex activates RNF34 [SIGNOR; PMID 34199813]
129. UBC+UBE2R2 complex activates RNF34 [SIGNOR; PMID 34199813]
130. UBC+UBE2S complex activates RNF34 [SIGNOR; PMID 34199813]
131. UBC+UBE2T complex activates RNF34 [SIGNOR; PMID 34199813]
132. UBC+UBE2U complex activates RNF34 [SIGNOR; PMID 34199813]
133. UBC+UBE2V1 complex activates RNF34 [SIGNOR; PMID 34199813]
134. UBC+UBE2V2 complex activates RNF34 [SIGNOR; PMID 34199813]
135. UBC+UBE2W complex activates RNF34 [SIGNOR; PMID 34199813]
136. UBC+UBE2Z complex activates RNF34 [SIGNOR; PMID 34199813]
137. Binding partners, no direction known: DNAJA3 [HPRD, SPIKE; PMID 12118383, 16713569]

Intercellular roles and location: intracellular, plasma membrane